MNXR169459: reaction in the MetaNetX namespace

Reaction: (5S)-hydroperoxy-(18S)-hydroxy-(6E,8Z,11Z,14Z,16E)-eicosapentaenoate = (18S)-hydroxy-(5Z,8Z,11Z,14Z,16E)-eicosapentaenoate + O2
Mass and charge balanced.

The same reaction in each source database:
- Rhea 50204: (18S)-hydroxy-(5Z,8Z,11Z,14Z,16E)-eicosapentaenoate + O2 = (5S)-hydroperoxy-(18S)-hydroxy-(6E,8Z,11Z,14Z,16E)-eicosapentaenoate
